Organism: Homo sapiens
Specific function: Interacts with TGF-beta receptor type-1 (TGFBR1) and inhibits dissociation of activated SMAD2 from TGFBR1, impeding its nuclear accumulation and resulting in impaired TGF-beta signaling. May also affect FOXO, Hippo and Wnt signaling.
Domains: PH (PF00169)

Associated metabolites
TGF-beta

Gene Ontology
Biological process: negative regulation of transforming growth factor beta receptor signaling pathway; regulation of signal transduction; negative regulation of SMAD protein signal transduction
Cellular component: plasma membrane
Molecular function: phosphatidylinositol-5-phosphate binding

References
PMID 14702039, PMID 15489334, PMID 17974005, PMID 16641997, PMID 11214970, PMID 15388229, PMID 16054033, PMID 26039994

Protein: Ventricular zone-expressed PH domain-containing protein homolog 1 (gene VEPH1, UniProt Q14D04, HMDBP14548); also called Protein melted